Pathway figure: HBV induces sorafenib resistance in liver cancer via upregulation of cIAP2 expression
Paper: Hepatitis B virus induces sorafenib resistance in liver cancer via upregulation of cIAP2 expression. Shouhua Zhang, et al. Infect Agent Cancer. 2021;16:20. PMC7988944, Fig. 6
Automatic matches of the figure's words to Homo sapiens gene names (unchecked): AKT2, AKT3, AKT1, NFKBIA, NFKB1, NFKB2, REL, RELA, RELB

Caption: HBV induces sorafenib resistance in liver cancer via upregulation of cIAP2 expression. HBV infection induces cIAP2 expression through PI3K/Akt/NF-κB signaling pathway. The upregulated cIAP2 promotes cell survival by reducing caspase-3 level. The cIAP2-enhanced cell survival renders the cells more resistant to sorafenib treatment, while anti-HBV treatment with lamivudine can suppress the upregulation of cIAP2 and consequently restore cancer cell sensitivity to sorafenib
